Pathway figure: Different pathways involved in apoptosis
Paper: Role of apoptosis in the pathogenesis of COPD and pulmonary emphysema. Ingel K Demedts, et al. Respir Res. 2006;7(1):53-53. PMC1501017, Figure 2
Candidate Homo sapiens genes, from OCR of the figure and alias matching: BID, FADD, BAX, CASP3, CAD, CASP9, APAF1

Caption: Schematic representation of different pathways involved in apoptosis. Extrinsic pathway: 1. Ligand-death-receptor pathway (green): death factors such as Fas ligand (FasL) and tumour necrosis factor (TNF) trigger apoptosis by binding on 'death receptors' such as Fas and Tumour Necrosis Factor Receptor 1 (TNFR1). FasL may be solubilized to sFasL by matrix metalloproteinases (MMP's). The death receptors recruit procaspase-8 by means of an adaptor protein, Fas associated death domain protein (FADD). After cleavage the mature caspase-8 then directly activates caspase-3 or cleaves Bid. Truncated Bid (tBid) interacts with Bax and Bak. A pore is formed in the outer mitochondrial membrane through which cytochrome c (Cyt C) is released. 2. Cytolytic effector cell pathway (orange): cytotoxic T cells can release granzyme B and perforin, a pore-forming protein. Granzyme B activates caspase-3 through cleavage. It can also cleave caspase-8. 3. Growth factor depletion pathway (red): deprivation of survival factors triggers Cyt C release through activation of Bax and Bak. Intrinsic pathway: 4. Mitochondrial pathway (grey): mitochondria release cytochrome c (Cyt C) in response to stress. Together with apoptotic protease activating factor-1 (Apaf-1) and procaspase-9, Cyt C will form the apoptosome complex. This results in the proteolytic activation of the procaspase. Mature caspase-9 can then proteolytically activate caspase-3 and other executioner caspases. 5. Endoplasmatic reticulum pathway (blue): the ER can also induce apoptosis as a reaction to stress. It might do so by stimulating the mitochondrial pathway or by directly targeting the nucleus. In mice both caspase-7 and -12 are linked to this pathway. These different initiation pathways converge further downstream into activation of caspase-3. The effector caspase-3 cleaves ICAD (inhibitor of CAD) and releases it from CAD (caspase-activated DNAase). CAD translocates from the cytoplasm to the nucleus and can now act as active endonuclease and fragment DNA.
